Autophagy and apoptosis: process and function
Autophagy in pancreatic cancer pathogenesis and treatment. Rui Kang, et al. Am J Cancer Res. 2012;2(4):383-396. PMC3410583, Figure 2

Autophagy and apoptosis: process and function. Autophagy and apoptosis may be triggered by common stimuli. As programmed cell survival, autophagy is an intracellular bulk degradation system, through which cytoplasmic component is delivered to lysosomes to be degraded. The main process of autophagy includes formation and maturation of the phagophore, autophagosome, and autolysosome. LC3, a mammalian homologue of yeast Apg8p, is localized in autophagosome membranes after processing to LC3-II and can be degraded by autolysosome after binding adaptor protein p62. Autophagy provides amino acids and fatty acids for the synthesis of protein and ATP. In contrast, apoptosis is programmed cell death. There are two main pathways to control apoptosis. The extrinsic pathway is mediated by death receptors such as Fas/CD95. The intrinsic mitochondrial pathway is controlled by Bcl-2 family proteins such as Bax and other regulators, such as p53. Caspase 3 is a caspase protein that is activated by caspase 8 and caspase 9, and in turn, mediates substrate cleavage and cell destruction.

Text mining of the figure suggests these Homo sapiens genes: TNFRSF10C, TNFRSF1B, BAX, TNFRSF10B, TP53, FAS, TNFRSF10A, TNFRSF10D, TNFRSF1A
